Class: enzyme

Members:
1. Pim-1 proto-oncogene, serine/threonine kinase: PIM1 (Pim-1 proto-oncogene, serine/threonine kinase)
2. Pim-2 proto-oncogene, serine/threonine kinase: PIM2 (Pim-2 proto-oncogene, serine/threonine kinase)
3. Pim-3 proto-oncogene, serine/threonine kinase: PIM3 (Pim-3 proto-oncogene, serine/threonine kinase)

Target family: PIM family